Regulon: Zur regulon
Organism: Gluconacetobacter diazotrophicus PAl 5
Source: RegPrecise 3
Regulator type: Transcription factor
Regulation mode: repressor
Size: 5 genes in 3 operons
Method: comparative genomics reconstruction; positions are relative to the first gene's start codon
Biological process: Zinc homeostasis
Effector: Zinc ion, (Zn2+)
Regulator family: FUR
Regulator locus tag: Gdia_1959
Regulog: Zur - Rhodospirillales

Regulated operons:
- zur. Site: ACTATGTTATAATGTAACAAATA at -105 (score 5.6). Genes: zur (Gdia_1959): Zinc uptake regulation protein Zur.
- omr. Site: GAAACGTTATATCATACGGTTTA at -89 (score 4.6). Genes: omr (Gdia_1456): Predicted zinc-regulated TonB-dependent outer membrane transporter.
- znuA2-znuC2-znuB2. Site: TATTTGTTACATTATAACATAGT at -75 (score 6). Genes: znuA2 (Gdia_1958): Zinc ABC transporter, periplasmic-binding protein ZnuA; znuC2 (Gdia_1957): Zinc ABC transporter, ATP-binding protein ZnuC; znuB2 (Gdia_1956): Zinc ABC transporter, inner membrane permease protein ZnuB.
